Text mining of the figure suggests these Homo sapiens genes: SMO, GLI1, GLI2

Caption: Figure.
Paper: miR-135a Inhibits the Invasion and Migration of Esophageal Cancer Stem Cells through the Hedgehog Signaling Pathway by Targeting Smo. Chengliang Yang, et al. Mol Ther Nucleic Acids. 2020 Mar 6;19:841-852. PMC6976902
Pathway figure: miR-135a Inhibits the Invasion and Migration of Esophageal Cancer Stem Cells through the Hedgehog Signaling Pathway by Targeting Smo
